MNXR148558: endoglycosylceramidase

Reaction: N-Acylsphingosine (MNXM1105908) + Starch (MNXM725910) = G10544 (MNXM739053) + H2O (WATER)
Not balanced or not checked.
Compounds:
- N-Acylsphingosine (MNXM1105908; keggC:C00195), C19H36NO3*, charge 0, SMILES [*]C(=O)N[C@@H](CO)[C@H](O)/C=C/CCCCCCCCCCCCC
- Starch (MNXM725910; keggG:G10545), C6H11O6*, charge 0, SMILES [*]O[C@H]1[C@H](O)[C@@H](O)C(O)O[C@@H]1CO
- G10544 (MNXM739053; keggG:G10544)
- H2O (WATER; mnx:WATER), H2O, charge 0, SMILES [H]O[H]
EC numbers: 3.2.1.123 (endoglycosylceramidase)

The same reaction in each source database:
- KEGG R06157: G10544 + H2O <=> Starch + N-Acylsphingosine
